GCLC (glutamate-cysteine ligase, catalytic subunit)
Signalling relations curated in SPIKE. Organism: Homo sapiens.

Upstream: PSIP1 activates (+) GCLC by transcription regulation [Takamura 2006, PMID 16403949]
Upstream: NFE2L2 regulates (effect not stated) GCLC by transcription regulation [Wild 1998, PMID 9601066]